Reaction: UDP-D-galactose + alpha-L-Fucosyl-1,2-beta-D-galactosyl-1,3-alpha-N-acetylglycosyl-1-benzyl <-> UDP + alpha-D-Galactosyl-1,3-alpha-L-fucosyl-1,2-beta-D-galactosyl-1,3-alpha-N-acetylglycosyl-1-benzyl (SABIO-RK)

Dictyostelium discoideum: fucosylgalactoside 3-alpha-galactosyltransferase (EC 2.4.1.37), agtA (Q54RP0). Source: Specificity of a soluble UDP-galactose: fucoside alpha1,3-galactosyltransferase that modifies the cytoplasmic glycoprotein Skp1 in Dictyostelium (PMID 15123660).
  alpha-L-Fucosyl-1,2-beta-D-galactosyl-1,3-alpha-N-acetylglycosyl-1-benzyl + UDP-D-galactose => UDP + alpha-D-Galactosyl-1,3-alpha-L-fucosyl-1,2-beta-D-galactosyl-1,3-alpha-N-acetylglycosyl-1-benzyl; rate law Michaelis-Menten; pH 7.4, 22 °C; Vmax 3.333e-11 M s^-1, concentration(UDP-D-galactose) 1e-06 to 5e-06 M, Km(alpha-L-Fucosyl-1,2-beta-D-galactosyl-1,3-alpha-N-acetylglycosyl-1-benzyl) 0.0022 M